Pathway: CDP-diacylglycerol degradation
Organism: Salmonella paratyphi A (strain ATCC 9150 / SARB42)

Class: Phospholipid metabolism

Sub-pathway: phosphatidate from CDP-diacylglycerol
Step 1 of 1: CDP-diacylglycerol pyrophosphatase, gene cdh (SPA3907), UniProt Q5PIR4, EC 3.6.1.26
  a CDP-1,2-diacyl-sn-glycerol + H2O = a 1,2-diacyl-sn-glycero-3-phosphate + CMP + 2 H(+) [RHEA:15221]
  Location: Cell inner membrane; Single-pass membrane protein
  Evidence for the pathway: by sequence model
